Pathway figure: Atlas of tissue renin-angiotensin-aldosterone system in human: A transcriptomic meta-analysis
Paper: Atlas of tissue renin-angiotensin-aldosterone system in human: A transcriptomic meta-analysis. Ali Nehme, et al. Sci Rep. 2015;5:10035. PMC4445654, Figure 1
Candidate Homo sapiens genes, from OCR of the figure and alias matching: AGT, IGF2R, REN, KLK1, CTSD, CTSG, ACE2, CTSA, ENPEP, THOP1, PREP, MME, NLN, ACE, CMA1, ANPEP, DPP3, RNPEP, MAS1, AGTR2, AGTR1, EGFR, LNPEP, CYP11A1, CYP11B2, CYP21A2, AKR1D1, AKR1C4, CYP17A1, CYP11B1, HSD11B1, HSD11B2

Caption: The metabolic cascades of angiotensin peptides, and cortico-and gluco-corticoid pathways have been represented using symbols of genes coding for the substrate, the enzymes and the receptors involved in the pathway. Angiotensin peptides and steroid hormones are represented in grey using their usual abbreviation. Ang, Angiotensin; Preg, Pregnanolone; Prog, Progesterone; DOC, deoxycortisol; 17-OHP, 17-OH Progesterone; ACE, angiotensin I converting enzyme; ACE2, angiotensin I converting enzyme type 2; AGTR1, angiotensin II type 1 receptor; AGTR2, angiotensin II type 2 receptor; AKRIC4, aldo-keto reductase family 1, member C4; AKRID1, aldo-keto reductase family 1, member D1; ANPEP, alanyl-aminopeptidase; ATP6AP2, prorenin/renin receptor; CMA1, chymase 1; CPA3, carboxypeptidase A3; CTSA, cathepsin A; CTSD, cathepsin D; CTSG, cathepsin G; CYP11A1, cytochrome P450, family 11, subfamily A, polypeptide 1; CYP11B1, cortisol synthase; CYP11B2, aldosterone synthase; CYP17A1, cytochrome P450, family 17, subfamily A, polypeptide 1; CYP21A2, cytochrome P450 enzyme, family 21, subfamily A, polypeptide 2; DPP3, dipeptidyl-peptidase 3; ENPEP, glutamyl aminopeptidase (aminopeptidase A); GR, glucocorticoid receptor; HSD11B1, hydroxysteroid (11-beta) dehydrogenase 1; HSD11B2, hydroxysteroid (11-beta) dehydrogenase 2; IGF2R , insulin-like growth factor 2 receptor; KLK1, tissue kallikrein; LNPEP, leucyl/cystinylaminopeptidase; MAS1, MAS1 proto-oncogene; MME, membrane metallo-endopeptidase; MR, mineralocorticoid receptor; NLN, neurolysin (metallopeptidase M3 family); PREP, prolylendopeptidase; REN, renin; RNPEP, arginyl aminopeptidase (aminopeptidase B); THOP1, thimetoligopeptidase 1. Images of IGF2R, ATP6AP2, MR, GR, G-protein coupled receptors (AGTR1, AGTR2, GPER and MAS1) and LNPEP were obtained from the Protein Data Bank in Europe (PDBe) with respective PDBe IDs: 2YDO, 3LBS, 1P93, 4P8Q, 2AA2. Image of EGFR was obtained from Protein Data Bank DOI:10.2210/rcsb_pdb/mom_2010_6.
